PELI1 negative regulation of MTOR pathway via TSC1 ubiquitination (Human)
Organism: Homo sapiens
Type: Gene Ontology causal activity model
Gene products: MTOR, PELI1, RHEB, TSC1, TSC2

Activities:
1. ubiquitin protein ligase activity, enabled by PELI1 [PMID 29883609]
   input: TSC1 [PMID 33215753]
   occurs in: cytoplasm [PMID 33215753]
   part of: protein K63-linked ubiquitination (part of negative regulation of TORC1 signaling) [PMID 33215753]
   directly positively regulates (+) step 2 (TSC1 protein folding chaperone) [PMID 29883609]

2. protein folding chaperone, enabled by TSC1 [PMID 10585443]
   input: TSC2 [PMID 10585443]
   occurs in: cytoplasm [PMID 9580671]
   part of: negative regulation of TORC1 signaling [PMID 12172553]
   directly positively regulates (+) step 3 (TSC2 GTPase activator activity) [PMID 10585443]

3. GTPase activator activity, enabled by TSC2 [PMID 12842888]
   input: RHEB [PMID 9045618]
   occurs in: lysosomal membrane [PMID 24529379]
   part of: negative regulation of TORC1 signaling [PMID 12172553]
   directly negatively regulates (-) step 4 (RHEB protein serine/threonine kinase activator activity) [PMID 12842888]

4. protein serine/threonine kinase activator activity, enabled by RHEB [PMID 29236692]
   occurs in: lysosomal membrane [PMID 24529379]
   part of: positive regulation of TORC1 signaling [PMID 12172553]
   directly positively regulates (+) step 5 (MTOR protein serine/threonine kinase activity) [PMID 29236692]

5. protein serine/threonine kinase activity, enabled by MTOR [PMID 12087098]
   occurs in: lysosomal membrane [PMID 31112131]
   part of: TORC1 signaling [PMID 12087098]